Left side:
- octanal: CHEBI:17935; formula C8H16O, charge 0; SMILES CCCCCCCC=O
- NADP(+) [NADP(3−)]: CHEBI:58349; formula C21H25N7O17P3, charge -3; SMILES NC(=O)c1ccc[n+]([C@@H]2O[C@H](COP(=O)([O-])OP(=O)([O-])OC[C@H]3O[C@@H](n4cnc5c(N)ncnc54)[C@H](OP(=O)([O-])[O-])[C@@H]3O)[C@@H](O)[C@H]2O)c1
Right side:
- (2E)-octenal [(E)-oct-2-enal]: CHEBI:61748; formula C8H14O, charge 0; SMILES CCCCC/C=C/C=O
- NADPH [NADPH(4−)]: CHEBI:57783; formula C21H26N7O17P3, charge -4; SMILES NC(=O)C1=CN([C@@H]2O[C@H](COP(=O)([O-])OP(=O)([O-])OC[C@H]3O[C@@H](n4cnc5c(N)ncnc54)[C@H](OP(=O)([O-])[O-])[C@@H]3O)[C@@H](O)[C@H]2O)C=CC1
- H(+) [hydron]: CHEBI:15378; formula H, charge 1; SMILES [H+]
Reaction SMILES (left to right): [H]C(=O)CCCCCCC.NC(=O)C1=CC=C[N+]([C@@H]2O[C@H](COP(=O)([O-])OP(=O)([O-])OC[C@H]3O[C@@H](N4C=NC5=C4N=CN=C5N)[C@H](OP(=O)([O-])[O-])[C@@H]3O)[C@@H](O)[C@H]2O)=C1>>[H]C(=O)/C=C/CCCCC.NC(=O)C1=CN([C@@H]2O[C@H](COP(=O)([O-])OP(=O)([O-])OC[C@H]3O[C@@H](N4C=NC5=C4N=CN=C5N)[C@H](OP(=O)([O-])[O-])[C@@H]3O)[C@@H](O)[C@H]2O)C=CC1.[H+]
Status: approved, chemically balanced.

Enzymes curated in Swiss-Prot (7 proteins, 7 organisms):
- Homo sapiens (Human): PTGR1, Prostaglandin reductase 1 (Q14914; physiological direction right-to-left; experimental; PMID:25619643)
- Bos taurus (Bovine): PTGR1, Prostaglandin reductase 1 (Q3SZJ4; physiological direction right-to-left; by similarity)
- Cavia porcellus (Guinea pig): Ptgr1, Prostaglandin reductase 1 (Q9EQZ5; physiological direction right-to-left; by similarity)
- Mus musculus (Mouse): Ptgr1, Prostaglandin reductase 1 (Q91YR9; physiological direction right-to-left; by similarity)
- Oryctolagus cuniculus (Rabbit): PTGR1, Prostaglandin reductase 1 (Q28719; physiological direction right-to-left; by similarity)
- Rattus norvegicus (Rat): Ptgr1, Prostaglandin reductase 1 (P97584; physiological direction right-to-left; by similarity)
- Sus scrofa (Pig): PTGR1, Prostaglandin reductase 1 (Q29073; physiological direction right-to-left; by similarity)

Literature: PMID:25619643

These participants make up RHEA:50780: octanal + NADP(+) = (2E)-octenal + NADPH + H(+)
Specific form of: 2,3-saturated fatty aldehyde + NADP(+) = (2E)-fatty aldehyde + NADPH + H(+) (RHEA:44724)
